N-succinyldiaminopimelate aminotransferase
KEGG ortholog K14267
Symbol: dapC
EC: 2.6.1.17

[Reactions catalysed]
N-Succinyl-LL-2,6-diaminoheptanedioate + 2-Oxoglutarate <=> N-Succinyl-2-L-amino-6-oxoheptanedioate + L-Glutamate (R04475)

[Pathways]
Lysine biosynthesis (map00300)
Metabolic pathways (map01100)
Microbial metabolism in diverse environments (map01120)
Biosynthesis of amino acids (map01230)

[Modules]
Lysine biosynthesis, succinyl-DAP pathway, aspartate => lysine (M00016)

[Functional classification]
KEGG Orthology (KO) > Brite Hierarchies > Protein families: metabolism > Amino acid related enzymes
Enzymes > 2. Transferases > 2.6  Transferring nitrogenous groups > 2.6.1  Transaminases > 2.6.1.17  succinyldiaminopimelate transaminase
Amino acid related enzymes > Aminotransferase (transaminase) > Class I

[Genes in model organisms]
Mycobacterium tuberculosis H37Rv: dapC
Pseudomonas aeruginosa PAO1: PA3659

[Cross-references]
COG: COG0436
GO: 0009016

[References]
Weyand S et al. Cloning, expression, purification, crystallization and preliminary X-ray diffraction analysis of DapC (Rv0858c) from Mycobacterium tuberculosis. Acta Crystallogr Sect F Struct Biol Cryst Commun 62:794-7 (2006) doi:10.1107/S1744309106026753
Weyand S et al. The three-dimensional structure of N-succinyldiaminopimelate aminotransferase from Mycobacterium tuberculosis. J Mol Biol 367:825-38 (2007) doi:10.1016/j.jmb.2007.01.023
Fuchs TM et al. Characterization of a bordetella pertussis diaminopimelate (DAP) biosynthesis locus identifies dapC, a novel gene coding for an N-succinyl-L,L-DAP aminotransferase. J Bacteriol 182:3626-3631 (2000) doi:10.1128/JB.182.13.3626-3631.2000
